A drug

## Properties
  Formula: C46H72N10O15S. Na
  Exact mass: 1059.4797
  Mol weight: 1060.1766

## Efficacy
  Anti-infective, Immunomodulator

## Targets
  CD28

## Pathways of the targets
  Intestinal immune network for IgA production (hsa04672)

The drug described above: Reltecimod sodium (USAN)
KEGG drug D11348

## Classification
  Target-based classification of drugs > Cell surface molecules and ligands > Other cell surface molecules > CD molecules > CD28

## Comment
  Chemical structure group: DG02994

## Cross-references
  CAS: 1943755-99-4
  PubChem: 384585326
